Organism: Clostridium sporogenes (strain ATCC 7955 / DSM 767 / NBRC 16411 / NCIMB 8053 / NCTC 8594 / PA 3679)

Member: Aromatic 2-oxoacid reductase, gene fldH, UniProt G9EZR6, EC 1.1.1.110
  3-phenylpyruvate + NADH + H(+) => (R)-3-phenyllactate + NAD(+) [RHEA:38351] PMID:10849007
  3-(4-hydroxyphenyl)pyruvate + NADH + H(+) => (2R)-2-hydroxy-3-(4-hydroxyphenyl)propanoate + NAD(+) [RHEA:10780]
  indole-3-pyruvate + NADH + H(+) => 3-(indol-3-yl)lactate + NAD(+) [RHEA:20133]
  Function: Essential for the reductive metabolism of L-phenylalanine, L-tyrosine and L-tryptophan (By similarity). Catalyzes the conversion of phenylpyruvic acid to phenyllactic acid, 4-hydroxy-phenylpyruvic acid to 4-hydroxy-phenyllactic acid, and indolepyruvic acid to indolelactic acid (By similarity) (PubMed:10849007).
  Evidence for the pathway: curator inference (PMID:10849007)

Pathway: Amino-acid degradation in Clostridium sporogenes (strain ATCC 7955 / DSM 767 / NBRC 16411 / NCIMB 8053 / NCTC 8594 / PA 3679).
